tropane alkaloids biosynthesis

Organisms with evidence: Datura stramonium, Hyoscyamus niger, Atropa belladonna, Anisodus acutangulus, Cucumis melo, Bacillus subtilis, Petunia x hybrida, Clostridium sporogenes
Source: MetaCyc

Steps:
1. N-methyl-Δ1-pyrrolinium cation + 2 malonyl-CoA + H2O + H+ => 4-(1-methyl-2-pyrrolidinyl)-3-oxobutanoate + 2 coenzyme A + 2 CO2 (EC 2.3.1.-; RXN-22717)
   enzyme: 4-(1-methyl-2-pyrrolidinyl)-3-oxobutanoate synthase, gene not recorded
2. 4-(1-methyl-2-pyrrolidinyl)-3-oxobutanoate + oxygen + a reduced [NADPH-hemoprotein reductase] + H+ => tropinone + CO2 + an oxidized [NADPH-hemoprotein reductase] + 2 H2O (EC 1.14.13.-; RXN-22718)
   enzyme: tropinone synthase, gene not recorded
3. tropinone + NADPH + H+ <=> tropine + NADP+ (EC 1.1.1.206; TROPINE-DEHYDROGENASE-RXN)
   enzyme: tropinone reductase, gene not recorded (protein tropinone reductase (TR-I)); inhibited by diethylpyrocarbonate, p-chloromercuribenzoate, Cu2+, Hg2+, 8-thiabicyclo[3,2,1]octane-3-one
   enzyme: tropinone reductase [Datura stramonium], encoded by TR-I (HAX54_031367)
4. tropine + (R)-3-(phenyl)lactate glucoside => littorine + D-glucopyranose (EC 2.3.1.185; RXN-8254)
   enzyme: tropine acyltransferase, gene not recorded
5. littorine => (S)-atropine (RXN-8255)
   enzyme: littorine mutase [Hyoscyamus niger], encoded by CYP80F1 (Q1A1B0)
6. (S)-atropine + 2-oxoglutarate + oxygen => (6S)-hydroxyhyoscyamine + succinate + CO2 (EC 1.14.11.11; HYOSCYAMINE-6-DIOXYGENASE-RXN)
   enzyme: hyoscyamine 6β-hydroxylase, gene not recorded
   enzyme: hyoscyamine 6beta-hydroxylase [Hyoscyamus niger], encoded by H6H
7. (6S)-hydroxyhyoscyamine + 2-oxoglutarate + oxygen => H+ + scopolamine + succinate + CO2 + H2O (EC 1.14.20.13; 6-BETA-HYDROXYHYOSCYAMINE-EPOXIDASE-RXN)
   enzyme: hyoscyamine 6 β-hydroxylase [Atropa belladonna], encoded by H6H (Q9XJ43)
   enzyme: hyoscyamine 6β-hydroxylase [Anisodus acutangulus], encoded by aah6h (A2IBI0)
8. 3-(4-hydroxyphenyl)pyruvate + L-phenylalanine <=> L-tyrosine + 3-phenyl-2-oxopropanoate (EC 2.6.1.57; RXN-15200)
   enzyme: tyrosine:phenylpyruvate aminotransferase, gene not recorded (protein aromatic amino acid transaminase)
   enzyme: tyrosine:phenylpyruvate aminotransferase [Cucumis melo], encoded by ArAT1 (D7F4K3)
   enzyme: x aminotransferase [Bacillus subtilis], encoded by bacF (BSU37690)
   enzyme: phenylpyruvate aminotransferase [Petunia x hybrida], encoded by PPY-AT
9. 3-phenyl-2-oxopropanoate + NADH + H+ => (R)-3-(phenyl)lactate + NAD+ (EC 1.1.1.110; RXN-10816)
   enzyme: 3-phenyl-2-oxopropanoate reductase [Clostridium sporogenes], encoded by fldH (IYC_08803)
10. UDP-α-D-glucose + (R)-3-(phenyl)lactate => (R)-3-(phenyl)lactate glucoside + UDP (EC 2.4.1.-; RXN-22720)
   enzyme: phenyllactate glycosyltransferase, gene not recorded
11. 4-(1-methyl-2-pyrrolidinyl)-3-oxobutanoate + H+ => hygrine + CO2 (RXN-22716)
   no enzyme is linked to this step in the database
   follows step 1

Genes (8): TR-I, CYP80F1, H6H, aah6h, ArAT1, bacF, PPY-AT, fldH

Identifier: PWY-5317
Synonyms: hyoscyamine and scopolamine biosynthesis
Pathway class: Tropane Alkaloid Biosynthesis
Part of: superpathway of hyoscyamine (atropine) and scopolamine biosynthesis
Linked pathways: tropinone -> calystegine biosynthesis; N-methyl-Δ1-pyrrolinium cation -> 1-methylpyrrolinium biosynthesis
Expected taxonomic range: Solanaceae
Expected taxonomic range: Solanaceae
